Reaction class: C1a-C2a:*-*:C2c-C2c; C1a-C2a:*-*:C2c-C2c; C2b-C1c:*-C1a:C1b+C2c-C1b+C2c; C2b-C1c:*-C1a:C1b+C2c-C1b+C2c
KEGG reaction class RC03070 (atom-type changes at the reaction centre, the different atoms and the matched atoms)

[Substrate-product pairs]
* Squalene / 3,22-Dimethyl-1,2,23,24-tetradehydro-2,3,22,23-tetrahydrosqualene
* C30 Botryococcene / 3,20-Dimethyl-1,2,21,22-tetradehydro-2,3,20,21-tetrahydrobotryococcene

[Reactions]
* 2 S-Adenosyl-L-methionine + Squalene <=> 2 S-Adenosyl-L-homocysteine + 3,22-Dimethyl-1,2,23,24-tetradehydro-2,3,22,23-tetrahydrosqualene (R10169)
* 2 S-Adenosyl-L-methionine + C30 Botryococcene <=> 2 S-Adenosyl-L-homocysteine + 3,20-Dimethyl-1,2,21,22-tetradehydro-2,3,20,21-tetrahydrobotryococcene (R10199)
